2-isopropylphenol degradation (MetaCyc pathway; reactions matched in BKMS-react)

1. 2-isopropylphenol + dioxygen + NADH + H+ = 3-isopropylcatechol + H2O + NAD+
   enzyme:  (EC 1.14.13)
   note: natural substrates
   ids: MetaCyc RXN-13152
2. 3-isopropylcatechol + dioxygen = 2-hydroxy-7-methyl-6-oxo-2,4-octadienoate + H+
   enzyme:  (EC 1.13.11.M5)
   note: natural substrates
   ids: MetaCyc RXN-13155
3. 2-hydroxy-7-methyl-6-oxo-2,4-octadienoate + H2O = (2Z)-2-hydroxypenta-2,4-dienoate + H+ + isobutanoate
   enzyme:  (EC 3.7.1)
   note: natural substrates
   ids: MetaCyc RXN-668
Gene names in square brackets are Swiss-Prot proteins with that EC number.